A biochemical reaction

Equation
UDP-L-rhamnose + alpha-D-Galacturonosyl-[(1->2)-alpha-L-rhamnosyl-(1->4)-alpha-D-galacturonosyl]n <=> UDP + [(1->2)-alpha-L-Rhamnosyl-(1->4)-alpha-D-galacturonosyl]n

Compounds
UDP (C00015, C9H14N2O12P2)
UDP-L-rhamnose (C02199, C15H24N2O16P2)
alpha-D-Galacturonosyl-[(1->2)-alpha-L-rhamnosyl-(1->4)-alpha-D-galacturonosyl]n (C21816, C6H10O7(C12H18O10)n)
[(1->2)-alpha-L-Rhamnosyl-(1->4)-alpha-D-galacturonosyl]n (C21817, C12H20O11(C12H18O10)n)

Substrate-product pairs
UDP / UDP-L-rhamnose (RC00005)

This reaction is UDP-beta-L-rhamnose:rhamnogalacturonan I 4-rhamnosyltransferase (configuration-inverting).
KEGG reaction R11972

Enzymes
rhamnogalacturonan I rhamnosyltransferase (EC 2.4.1.351)
